sox9b (ZFIN:ZDB-GENE-001103-2)
Organism: Danio rerio
Type: Gene Ontology causal activity model

Annotated activities:
- sox9b acts causally upstream of or within melanocyte differentiation [mutant phenotype: PMID 15689370]
- sox9b acts causally upstream of or within otic vesicle formation [genetic interaction: PMID 15689370]
- sox9b acts causally upstream of or within pancreas development [mutant phenotype: PMID 22537488]
- sox9b acts causally upstream of or within heart valve development [mutant phenotype: PMID 23775563]
- sox9b acts causally upstream of or within endocrine pancreas development [mutant phenotype: PMID 27565026]
- sox9b acts causally upstream of or within roof of mouth development [mutant phenotype: PMID 22052544]
- sox9b acts causally upstream of or within visceral serous pericardium development [mutant phenotype: PMID 23775563]
- sox9b acts causally upstream of or within embryonic pectoral fin morphogenesis [mutant phenotype: PMID 15689370]
- sox9b acts causally upstream of or within proepicardium development [mutant phenotype: PMID 23775563]
- sox9b acts causally upstream of or within iridophore differentiation [mutant phenotype: PMID 15689370]
- sox9b acts causally upstream of or within regeneration [mutant phenotype: PMID 24315993]
- sox9b acts causally upstream of or within inner ear development [mutant phenotype: PMID 19132125]
- sox9b acts causally upstream of or within retina development in camera-type eye [mutant phenotype: PMID 19210963]
- sox9b acts causally upstream of or within type B pancreatic cell differentiation [mutant phenotype: PMID 27565026]
- sox9b acts causally upstream of or within hepaticobiliary system development [mutant phenotype: PMID 22719264]
- sox9b acts causally upstream of or within cartilage development [mutant phenotype: PMID 15689370]
- sox9b acts causally upstream of or within otic placode formation [mutant phenotype: PMID 12668634]